TCA, pyruvate, glyoxylate, c-fixation, CAM in an organism that the file does not name
Subsystem of OptFlux repository model iJK849, a genome-scale metabolic model of an organism that the file does not name. It holds 1 reaction.

- mal + Nicotinamide adenine dinucleotide → oxaloacet + Nicotinamide adenine dinucleotide - reduced + H+ in the mitochondrion. malate dehydrogenase, no gene assigned.